Pathway figure: Aberrant activation of neuronal cell cycle caused by dysregulation of ubiquitin ligase Itch results in neurodegeneration
Paper: Aberrant activation of neuronal cell cycle caused by dysregulation of ubiquitin ligase Itch results in neurodegeneration. Monika Chauhan, et al. Cell Death Dis. 2020 Jun;11(6):441. PMC7280246, F6
Automatic matches of the figure's words to Homo sapiens gene names (unchecked): MAPK9, MAPK8, ITCH

Caption: Aβ42 stimulates aberrant activation of the JNK pathway, which results in hyperphosphorylation of Itch at T222 and S232 by JNK (Fig. ). The phosphorylation at these sites promotes its autoubiquitination of Itch at K393 (Fig. e and f). These post-translational modifications induce TAp73–Itch interaction (Figs. d, e and ), which results in TAp73 ubiquitination (Fig. d, g) and degradation (Fig. ) and may affect the transcription of TAp73 target genes. Collectively, these events result in cell cycle re-entry and neuronal apoptosis (CRNA; Figs. and ).
